Organism: Homo sapiens

Complexes listed under this subunit:
[this subunit] x4 [PDB; PDB:2g4c, PDB:3ikl]

Subunit: POLG2